Dosanex (cpd07896) in ModelSEED biochemistry

formula C10H13ClN2O2, charge 0, mass 228.0; SMILES COc1ccc(NC(=O)N(C)C)cc1Cl; InChIKey DSRNRYQBBJQVCW-UHFFFAOYSA-N

Synonyms: (3-chloro-4-methoxyphenyl)-N,N-dimethylurea; 3-(3-chloro-4-methoxylphenyl)-1,1-dimethylurea; 3-(3-chloro-4-methoxyphenyl)-1,1-dimethylurea; N'-(3-chloro-4-methoxylphenyl)-N,N-dimethylurea; Deftor; Dosaflo; Dosagran; Investt

KEGG C11011; MetaCyc CPD-23254; ChEBI 6907

Consumed in:
- O2 + 2 H+ + Dosanex + 2 reduced [2Fe-2S]-[ferredoxin] <=> H2O + Formaldehyde + 3-(3-chloro-4-methoxylphenyl)-1-methylurea + 2 oxidized [2Fe-2S]-[ferredoxin] (rxn55945)
- H2O + H+ + Dosanex => CO2 + (CH3)2NH + 3-chloro-4-methoxyaniline (rxn59911)
- O2 + 2 H+ + Dosanex + 2 Reduced-ferredoxins <=> H2O + Formaldehyde + 2 Oxidized-ferredoxins + 3-(3-chloro-4-methoxylphenyl)-1-methylurea (rxn60379)